Organism: Mus musculus
Source: PhosphoSitePlus regulatory sites

Modified sites with a known effect (1):
- T35 phosphorylation: QIRRRRPtPATLVLT | domain DARPP-32 | function: molecular association, regulation | protein binding: PPA1 (disrupted) | PMID 24244723

Protein: Ppp1r1a (protein phosphatase 1, regulatory inhibitor subunit 1A)
Protein type: Inhibitor; Protein phosphatase, regulatory subunit
UniProt: Q9ERT9
